Organism: Maricaulis maris (strain MCS10) (Caulobacter maris)

Member: Acyl carrier protein, gene acpP (Mmar10_1216), UniProt Q0AQC8
  Location: Cytoplasm
  Function: Carrier of the growing fatty acid chain in fatty acid biosynthesis.
  Evidence for the pathway: by sequence model
Member: 3-hydroxydecanoyl-[acyl-carrier-protein] dehydratase, gene fabA (Mmar10_3060), UniProt Q0AK52, EC 4.2.1.59, 5.3.3.14
  a (3R)-hydroxyacyl-[ACP] = a (2E)-enoyl-[ACP] + H2O [RHEA:13097]
  (3R)-hydroxydecanoyl-[ACP] = (2E)-decenoyl-[ACP] + H2O [RHEA:41860]
  (2E)-decenoyl-[ACP] = (3Z)-decenoyl-[ACP] [RHEA:23568]
  Location: Cytoplasm
  Function: Necessary for the introduction of cis unsaturation into fatty acids. Catalyzes the dehydration of (3R)-3-hydroxydecanoyl-ACP to E-(2)-decenoyl-ACP and then its isomerization to Z-(3)-decenoyl-ACP. Can catalyze the dehydratase reaction for beta-hydroxyacyl-ACPs with saturated chain lengths up to 16:0, being most active on intermediate chain length.
  Evidence for the pathway: by sequence model

Pathway: fatty acid biosynthesis (lipid metabolism) in Maricaulis maris (strain MCS10) (Caulobacter maris).
